The one-carbon pathway (brown arrows) is important for the production of methionine and cysteine, as well as the SAM used in DNA and histone methylation reactions
Metabolism and Epigenetics. Ryan Janke, et al. Annu Rev Cell Dev Biol. ;31:473-496. PMC5091661, Figure 1

The one-carbon pathway (brown arrows) is important for the production of methionine and cysteine, as well as the SAM used in DNA and histone methylation reactions. Several inputs into the pathway replenish metabolites consumed during one-carbon metabolism. In cells expressing threonine dehydrogenase, threonine is oxidized to produce glycine, which is converted to methylene-THF (blue arrows). Folate obtained through diet or by de novo synthesis is converted into THF. Abbreviations: Me, methyl; MTHFR, methylenetetrahydrofolate reductase; SAH, S-adenosyl homocysteine; SAM, S-adenosyl methionine; THF, tetrahydrofolate.
